Curated chemical-gene interactions, Comparative Toxicogenomics Database
Organism: Rattus norvegicus

The compound results in decreased expression of protein:
- Pla2g3 (PMID 29292090)

Effects on cell and tissue processes:
- the compound results in increased negative regulation of flagellated sperm motility, in Spermatozoa (PMID 29292090)
- the compound results in increased negative regulation of phospholipase A2 activity, in Epididymis (PMID 29292090)
- the compound results in decreased phospholipid catabolic process, in Testis (PMID 29292090)
- the compound results in decreased phospholipid catabolic process, in Epididymis (PMID 29292090)
- the compound results in decreased spermatid development, in Spermatozoa (PMID 29292090)

Compound: 4-nitro-3-cresol (MeSH C008636)
